MNXR195200: homoserine O-succinyltransferase

Reaction: succinyl-CoA + L-threonine = O-Succinyl-L-threonine + CoA
Not balanced or not checked.
Compounds:
- succinyl-CoA (MNXM1104774; chebi:57292), C25H35N7O19P3S, charge -5, SMILES CC(C)(COP(=O)([O-])OP(=O)([O-])OC[C@H]1O[C@@H](N2C=NC3=C2N=CN=C3N)[C@H](O)[C@@H]1OP(=O)([O-])[O-])[C@@H](O)C(=O)NCCC(=O)NCCSC(=O)CCC(=O)[O-]
- L-threonine (MNXM142; chebi:57926), C4H9NO3, charge 0, SMILES C[C@@H](O)[C@H]([NH3+])C(=O)[O-]
- O-Succinyl-L-threonine (MNXM1137490; sabiorkM:32177)
- CoA (MNXM727276; chebi:57287), C21H32N7O16P3S, charge -4, SMILES CC(C)(COP(=O)([O-])OP(=O)([O-])OC[C@H]1O[C@@H](N2C=NC3=C2N=CN=C3N)[C@H](O)[C@@H]1OP(=O)([O-])[O-])[C@@H](O)C(=O)NCCC(=O)NCCS
EC numbers: 2.3.1.46 (homoserine O-succinyltransferase)

The same reaction in each source database:
- SABIO-RK 15817: L-Threonine + Succinyl-CoA = Coenzyme A + O-Succinyl-L-threonine
